Organism: Homo sapiens

Regulation collected from pathway and interaction resources:
MYC (Myc proto-oncogene protein) represses transcription of [this gene product] [TransmiR; PMID 26180042]
TP53 (Cellular tumor antigen p53) represses transcription of [this gene product] [TransmiR; PMID 26886852]

Target: hsa-miR-196a-1-3p
Identifier: MIMAT0037307